PP2A-mediated dephosphorylation of key metabolic factors
Signed pathway graph from Reactome. Organism: Homo sapiens.
Genes (1): MLXIPL

- ATP activates or gives rise to (+) D-Fructose 2,6-bisphosphate; ADP
- Neuberg ester activates or gives rise to (+) D-Fructose 2,6-bisphosphate; ADP
- D-Fructose 2,6-bisphosphate activates or gives rise to (+) ADP
- PP2A-ABdeltaC complex activates or gives rise to (+) phosphate; MLXIPL
- MLXIPL activates or gives rise to (+) MLXIPL; phosphate
- pPF2K-Pase complex activates or gives rise to (+) PF2K-Pase1 homodimer; phosphate
- PF2K-Pase1 homodimer activates or gives rise to (+) ADP
- D-Xylulose 5-phosphate activates or gives rise to (+) ADP